2-deoxy-D-ribose 1-phosphate degradation in Streptococcus pyogenes serotype M5 (strain Manfredo)

Class: Carbohydrate degradation

Sub-pathway: D-glyceraldehyde 3-phosphate and acetaldehyde from 2-deoxy-alpha-D-ribose 1-phosphate
Step 1 of 2: Phosphopentomutase, gene deoB (SpyM51112), UniProt A2RF12, EC 5.4.2.7
  2-deoxy-alpha-D-ribose 1-phosphate = 2-deoxy-D-ribose 5-phosphate [RHEA:27658]
  alpha-D-ribose 1-phosphate = D-ribose 5-phosphate [RHEA:18793]
  Cofactors: Mn(2+)
  Location: Cytoplasm
  Evidence for the pathway: by sequence model
Step 2 of 2: Deoxyribose-phosphate aldolase, gene deoC (SpyM50265), UniProt A2RCN4, EC 4.1.2.4
  2-deoxy-D-ribose 5-phosphate = D-glyceraldehyde 3-phosphate + acetaldehyde [RHEA:12821]
  Location: Cytoplasm
  Function: Catalyzes a reversible aldol reaction between acetaldehyde and D-glyceraldehyde 3-phosphate to generate 2-deoxy-D-ribose 5-phosphate.
  Evidence for the pathway: by sequence model
